24-diamino-5-phenylthiazole
Mus musculus, Comparative Toxicogenomics Database, MeSH C000612000

24-diamino-5-phenylthiazole results in increased expression of protein:
- Mrc1 (PMID 32853627)

Interactions in context:
- 24-diamino-5-phenylthiazole inhibits the reaction [[APOE gene mutant form results in increased susceptibility to Dietary Fats] which results in increased abundance of Cholesterol, LDL] (PMID 32853627)
- 24-diamino-5-phenylthiazole inhibits the reaction [[APOE gene mutant form results in increased susceptibility to Dietary Fats] which results in increased abundance of Triglycerides] (PMID 32853627)
- 24-diamino-5-phenylthiazole inhibits the reaction [[APOE gene mutant form results in increased susceptibility to Dietary Fats] which results in increased expression of ICAM1 protein] (PMID 32853627)
- 24-diamino-5-phenylthiazole inhibits the reaction [[APOE gene mutant form results in increased susceptibility to Dietary Fats] which results in increased expression of SREBF1 protein] (PMID 32853627)
- 24-diamino-5-phenylthiazole inhibits the reaction [[APOE gene mutant form results in increased susceptibility to Dietary Fats] which results in increased phosphorylation of RELA protein] (PMID 32853627)
- 24-diamino-5-phenylthiazole inhibits the reaction [T0901317 promotes the reaction [[APOE gene mutant form results in increased susceptibility to Dietary Fats] which results in increased abundance of Cholesterol]] (PMID 32853627)
- 24-diamino-5-phenylthiazole inhibits the reaction [T0901317 promotes the reaction [[APOE gene mutant form results in increased susceptibility to Dietary Fats] which results in increased abundance of Triglycerides]] (PMID 32853627)
- [24-diamino-5-phenylthiazole co-treated with T0901317] results in increased expression of PPARA protein (PMID 32853627)

Effects on cell and tissue processes:
- 24-diamino-5-phenylthiazole results in increased activation of protein kinase activity, in Aorta (PMID 32853627)
- [24-diamino-5-phenylthiazole results in increased activation of protein kinase activity] which results in increased AMP-activated protein kinase activity, in Aorta (PMID 32853627)
- 24-diamino-5-phenylthiazole inhibits the reaction [[APOE gene mutant form results in increased susceptibility to Dietary Fats] which results in increased lipid droplet formation], in Liver (PMID 32853627)
- 24-diamino-5-phenylthiazole inhibits the reaction [T0901317 promotes the reaction [[APOE gene mutant form results in increased susceptibility to Dietary Fats] which results in increased lipid droplet formation]], in Liver (PMID 32853627)
- 24-diamino-5-phenylthiazole inhibits the reaction [[APOE gene mutant form results in increased susceptibility to Dietary Fats] which results in increased positive regulation of collagen fibril organization], in Sinus of Valsalva, Tunica Intima (PMID 32853627)
- 24-diamino-5-phenylthiazole inhibits the reaction [[APOE gene mutant form results in increased susceptibility to Dietary Fats] which results in increased positive regulation of lipid localization], in Sinus of Valsalva, Tunica Intima (PMID 32853627)
- T0901317 promotes the reaction [24-diamino-5-phenylthiazole inhibits the reaction [[APOE gene mutant form results in increased susceptibility to Dietary Fats] which results in increased positive regulation of lipid localization]], in Sinus of Valsalva, Tunica Intima (PMID 32853627)
- 24-diamino-5-phenylthiazole inhibits the reaction [[APOE gene mutant form results in increased susceptibility to Dietary Fats] which results in increased positive regulation of necrotic cell death], in Sinus of Valsalva, Tunica Intima (PMID 32853627)
- 24-diamino-5-phenylthiazole results in increased positive regulation of response to drug, in Aorta (PMID 32853627)
- [24-diamino-5-phenylthiazole results in increased positive regulation of response to drug] which results in increased susceptibility to T0901317, in Aorta (PMID 32853627)
- [T0901317 results in increased positive regulation of response to drug] which results in increased susceptibility to 24-diamino-5-phenylthiazole, in Aorta (PMID 32853627)
- 24-diamino-5-phenylthiazole inhibits the reaction [[APOE gene mutant form results in increased susceptibility to Dietary Fats] which affects regulation of macrophage differentiation], in Liver (PMID 32853627)
- 24-diamino-5-phenylthiazole inhibits the reaction [[[APOE gene mutant form results in increased susceptibility to Dietary Fats] which affects regulation of macrophage differentiation] which results in increased expression of CD86 protein], in Sinus of Valsalva (PMID 32853627)
- 24-diamino-5-phenylthiazole promotes the reaction [T0901317 inhibits the reaction [[APOE gene mutant form results in increased susceptibility to Dietary Fats] which results in increased regulation of macrophage differentiation]], in Sinus of Valsalva (PMID 32853627)
- T0901317 promotes the reaction [24-diamino-5-phenylthiazole inhibits the reaction [[[APOE gene mutant form results in increased susceptibility to Dietary Fats] which results in increased regulation of macrophage differentiation] which results in increased expression of CD86 protein]], in Sinus of Valsalva (PMID 32853627)
